MNXR206577: reaction in the MetaNetX namespace

Reaction: L-dehydroascorbic acid + 11-hydroxy-D4-neuroprostane + H2O = 11-hydroperoxy-H4-neuroprostane + H(+) + L-ascorbate
Mass and charge balanced.
Compounds:
- L-dehydroascorbic acid (MNXM1108062; chebi:27956), C6H6O6, charge 0, SMILES O=C1O[C@H]([C@@H](O)CO)C(=O)C1=O
- 11-hydroxy-D4-neuroprostane (MNXM165515; biggM:CE6457), C22H31O5, charge -1, SMILES CC/C=C\C/C=C\C/C=C\CC(O)/C=C/[C@H]1C(=O)CC(O)[C@H]1CCC(=O)[O-]
- H2O (WATER; mnx:WATER), H2O, charge 0, SMILES [H]O[H]
- 11-hydroperoxy-H4-neuroprostane (MNXM1560446; vmhM:CE6446), C22H31O6, charge -1, SMILES CC/C=C/C/C=C/C/C=C/CC(/C=C\[C@H]1C2CC(OO2)[C@H]1CCC(=O)[O-])OO
- H(+) (MNXM1; mnx:PROTON), H, charge 1, SMILES [H+]
- L-ascorbate (MNXM727871; chebi:38290), C6H7O6, charge -1, SMILES O=C1O[C@H]([C@@H](O)CO)C([O-])=C1O

The same reaction in each source database:
- VMH RE2869C: h + L-ascorbate + 11-hydroperoxy-H4-neuroprostane => Water + dehydroascorbide(1-) + 11-hydroxy-D4-neuroprostane
